Notch pathway
Notch Inhibitors as a New Tool in the War on Cancer: A Pathway to Watch. Benjamin Purow. Curr Pharm Biotechnol. ;10(2):154-160. PMC3365567, Fig. (1)

Overview of Notch pathway.

Automatic matches of the figure's words to Homo sapiens gene names (unchecked): HES5, RBPJ, NOTCH4, HES6, HES3, NOTCH1, HES2, NOTCH3, HES4, NOTCH2, HES1, HES7, SGCG
